A lipid-related gene of Mus musculus (LIPID MAPS Proteome Database).

GO function: calcium-release channel activity (IDA); inositol 1,4,5-trisphosphate-sensitive calcium-release channel activity (IDA); phosphatidylinositol binding (IDA)
GO process: calcium ion transmembrane transport (IDA); calcium ion transport (IDA); cellular response to ethanol (IMP); inositol phosphate-mediated signaling (IDA)
GO component: cell cortex (IDA); cytoplasm (IDA); integral component of membrane (IEA); receptor complex (ISO); sarcoplasmic reticulum (IDA)
Domains: Ion transport domain; Ryanodine receptor-related

Name of this entry: Itpr2, inositol 1,4,5-triphosphate receptor 2 (Mus musculus).